Organism: Rattus norvegicus (Rat)

Member: Peroxynitrite isomerase THAP4, gene Thap4, UniProt Q642B6, EC 5.99.-.-
  peroxynitrite => nitrate [RHEA:63116]
  Cofactors: heme b
  Location: Cytoplasm. Nucleus
  Function: Heme-binding protein able to scavenge peroxynitrite and to protect free L-tyrosine against peroxynitrite-mediated nitration, by acting as a peroxynitrite isomerase that converts peroxynitrite to nitrate. Therefore, this protein likely plays a role in peroxynitrite sensing and in the detoxification of reactive nitrogen and oxygen species (RNS and ROS, respectively). Is able to bind nitric oxide (NO) in vitro, but may act as a sensor of peroxynitrite levels in vivo, possibly modulating the transcriptional activity residing in the N-terminal region.
  Evidence for the pathway: by similarity

Pathway: Nitrogen metabolism in Rattus norvegicus (Rat).
